Pathway: gluconeogenesis
Organism: Salinibacter ruber (strain DSM 13855 / M31)

Class: Carbohydrate biosynthesis

Member: Fructose-1,6-bisphosphatase class 1 1, gene fbp1 (SRU_1474), UniProt Q2S2I3, EC 3.1.3.11
  beta-D-fructose 1,6-bisphosphate + H2O = beta-D-fructose 6-phosphate + phosphate [RHEA:11064]
  Cofactors: Mg(2+)
  Location: Cytoplasm
  Evidence for the pathway: by sequence model
Member: Fructose-1,6-bisphosphatase class 1 2, gene fbp2 (SRU_1856), UniProt Q2S1G3, EC 3.1.3.11
  beta-D-fructose 1,6-bisphosphate + H2O = beta-D-fructose 6-phosphate + phosphate [RHEA:11064]
  Cofactors: Mg(2+)
  Location: Cytoplasm
  Evidence for the pathway: by sequence model
Member: Phosphoenolpyruvate carboxykinase (ATP) 1, gene pckA1 (SRU_1835), UniProt Q2S1I3, EC 4.1.1.49
  oxaloacetate + ATP = phosphoenolpyruvate + ADP + CO2 [RHEA:18617]
  Cofactors: Mn(2+)
  Location: Cytoplasm
  Function: Involved in the gluconeogenesis. Catalyzes the conversion of oxaloacetate (OAA) to phosphoenolpyruvate (PEP) through direct phosphoryl transfer between the nucleoside triphosphate and OAA.
  Evidence for the pathway: by sequence model
Member: Phosphoenolpyruvate carboxykinase (ATP) 2, gene pckA2 (SRU_2373), UniProt Q2S008, EC 4.1.1.49
  oxaloacetate + ATP = phosphoenolpyruvate + ADP + CO2 [RHEA:18617]
  Cofactors: Mn(2+)
  Location: Cytoplasm
  Evidence for the pathway: by sequence model
